Albendazole
Homo sapiens, Comparative Toxicogenomics Database, MeSH D015766

Albendazole results in increased expression of protein:
- CCL2, CXCL8, VEGFA (PMID 20116850)

Albendazole results in increased secretion of protein:
- CXCL8, TNF (PMID 20848085)

Albendazole results in decreased activity of protein:
- CYP1A1, CYP1B1 (PMID 33814510)

Albendazole results in increased activity of protein:
- CYP1A1 (PMID 12451431)
- HSF1 (PMID 34170685)

Albendazole results in increased expression of mRNA:
- CYP1A1, CYP1A2 (PMID 12451431)

Albendazole results in increased activity of promoter:
- CYP1A1 (PMID 18502397)

Albendazole affects the expression of mRNA:
- HLA-DMB (PMID 25811541)

Albendazole results in increased expression of protein modified form:
- IL6R (PMID 20116850)

Albendazole results in decreased expression of mRNA:
- MAPT (PMID 16930453)

Albendazole results in decreased expression of protein:
- MAPT (PMID 16930453)

Albendazole affects the activity of protein:
- TP53 (PMID 35435491)

Interactions in context:
- [Ivermectin co-treated with Albendazole] results in increased expression of ADCY7 mRNA (PMID 16861626)
- [Ivermectin co-treated with Albendazole] results in decreased expression of ARL4C mRNA (PMID 16861626)
- [Ivermectin co-treated with Albendazole] results in increased expression of BAG3 mRNA (PMID 16861626)
- [Ivermectin co-treated with Albendazole] results in increased expression of CCL3 protein (PMID 16861626)
- [Ivermectin co-treated with Albendazole] results in decreased expression of CCR7 mRNA (PMID 16861626)
- [Ivermectin co-treated with Albendazole] results in increased expression of CCT3 mRNA (PMID 16861626)
- [Albendazole co-treated with CYP3A4 protein] results in increased expression of CD86 protein (PMID 22785256)
- [Ivermectin co-treated with Albendazole] results in decreased expression of CTSL mRNA (PMID 16861626)
- [Ivermectin co-treated with Albendazole] results in increased expression of CXCL8 protein (PMID 16861626)
- U 0126 inhibits the reaction [Albendazole results in increased secretion of CXCL8 protein] (PMID 20848085)
- CYP1A2 protein affects the metabolism of Albendazole (PMID 12920490)
- [Albendazole co-treated with CYP3A4 protein] results in increased expression of ICAM1 protein (PMID 22785256)
- [Ivermectin co-treated with Albendazole] results in increased expression of DNAJB1 mRNA (PMID 16861626)
- [Ivermectin co-treated with Albendazole] results in increased expression of DPYSL2 mRNA (PMID 16861626)
- [Ivermectin co-treated with Albendazole] results in increased expression of GEM mRNA (PMID 16861626)
- [Ivermectin co-treated with Albendazole] results in decreased expression of GPR183 mRNA (PMID 16861626)
- [Ivermectin co-treated with Albendazole] results in increased expression of HSP90AA1 mRNA (PMID 16861626)
- [Ivermectin co-treated with Albendazole] results in increased expression of HSP90AB1 mRNA (PMID 16861626)
- [Ivermectin co-treated with Albendazole] results in increased expression of HSPA4 mRNA (PMID 16861626)
- [Ivermectin co-treated with Albendazole] results in increased expression of HSPA8 mRNA (PMID 16861626)
- [Ivermectin co-treated with Albendazole] results in increased expression of HSPD1 mRNA (PMID 16861626)
- [Ivermectin co-treated with Albendazole] results in increased expression of HSPE1 mRNA (PMID 16861626)
- [Ivermectin co-treated with Albendazole] results in increased expression of HSPH1 mRNA (PMID 16861626)
- [Ivermectin co-treated with Albendazole] results in increased expression of IL10 protein (PMID 16861626)
- [Ivermectin co-treated with Albendazole] results in increased expression of IL1A protein (PMID 16861626)
- [Ivermectin co-treated with Albendazole] results in increased expression of IL1R1 mRNA (PMID 16861626)
- [Ivermectin co-treated with Albendazole] results in decreased expression of MAP3K8 mRNA (PMID 16861626)
- Albendazole inhibits the reaction [pregna-4,17-diene-3,16-dione results in decreased activity of NR1H4 protein] (PMID 25257666)
- [Ivermectin co-treated with Albendazole] results in decreased expression of PPID mRNA (PMID 16861626)
- [Ivermectin co-treated with Albendazole] results in decreased expression of PPIF mRNA (PMID 16861626)
- [Ivermectin co-treated with Albendazole] results in increased expression of PTGES3 mRNA (PMID 16861626)
- [Ivermectin co-treated with Albendazole] results in increased expression of SKAP2 mRNA (PMID 16861626)
- [Ivermectin co-treated with Albendazole] results in decreased expression of SPHK1 mRNA (PMID 16861626)
- [Ivermectin co-treated with Albendazole] results in increased expression of ST13 mRNA (PMID 16861626)
- [Ivermectin co-treated with Albendazole] results in increased expression of TCP1 mRNA (PMID 16861626)
- [Ivermectin co-treated with Albendazole] results in decreased expression of TGIF1 mRNA (PMID 16861626)
- U 0126 inhibits the reaction [Albendazole results in increased secretion of TNF protein] (PMID 20848085)
- [Ivermectin co-treated with Albendazole] results in decreased expression of TSC22D1 mRNA (PMID 16861626)

Effects on cell and tissue processes:
- [Albendazole co-treated with Tretinoin] results in increased cell death, in Lung, Cell Line, Tumor (PMID 26498558)
- Albendazole results in increased cell death, in Blood, Cell Line, Tumor (PMID 27099147)
- Albendazole results in decreased cell population proliferation, in Myeloid Cells, Cell Line, Tumor (PMID 20116850)
- Albendazole results in decreased cell population proliferation, in Skin, Cell Line, Tumor (PMID 18667591)
- [[Albendazole co-treated with Ivermectin co-treated with Diethylcarbamazine] results in increased secretion of Antigens] which results in increased positive regulation of inflammatory response to antigenic stimulus, in Blood (PMID 31557154)
- [[Albendazole co-treated with Ivermectin] results in increased secretion of Antigens] which results in increased positive regulation of inflammatory response to antigenic stimulus, in Blood (PMID 31557154)
- [Albendazole results in increased secretion of Antigens] which results in increased positive regulation of inflammatory response to antigenic stimulus, in Blood (PMID 31557154)
